# References for The Metal-Organic Framework Exoskeleton (MOF-E) Family (TC 1.D.161)

Ha, L., U. Ryu, D.C. Kang, J.K. Kim, D. Sun, Y.E. Kwon, K.M. Choi, and D.P. Kim. (2021). Rapid Single-Step Growth of MOF Exoskeleton on Mammalian Cells for Enhanced Cytoprotection. ACS Biomater Sci Eng 7: 3075-3081.